# PSMD9 (proteasome 26S subunit, non-ATPase 9)

Organism: Homo sapiens
Source: CollecTRI2
Regulator class: transcription cofactor
Content: signed links from curated resources and from text mining of abstracts (ExTRI2); counts in brackets are statements of an increase or a decrease

Activated targets (7):
- SST (somatostatin): ExTRI2; PMID 15885879
- PSMD12 (proteasome 26S subunit, non-ATPase 12): ExTRI2; PMID 11443924
- INS (insulin): ExTRI2; PMID 16293776
- TP53 (tumor protein p53): ExTRI2; PMID 34077860
- PDX1 (pancreatic and duodenal homeobox 1): ExTRI2; PMID 15885879
- TMC1 (transmembrane channel like 1): ExTRI2; PMID 27226598
- LGALS4 (galectin 4): ExTRI2; PMID 15885879

Targets with no sign in the literature, given a positive sign by the database's default rules (2):
- HNRNPA1 (heterogeneous nuclear ribonucleoprotein A1): ExTRI2; PMID 24720748
- LYPLA1 (lysophospholipase 1): ExTRI2; PMID 28100635
